12-Hydroxyjasmonates (cpd21802) in ModelSEED biochemistry

formula C12H17O4, charge -1, mass 226.0; SMILES O=C([O-])CC1CCC(=O)C1C/C=C\CCO; InChIKey RZGFUGXQKMEMOO-UPHRSURJSA-M

Synonyms: (+/-)-12-hydroxyjasmonate; 12-OHJA; 12-hydroxy epi-jasmonic acid; 12-hydroxy-JA; 12-hydroxyjasmonate; 12-hydroxyjasmonic acid; a 12-hydroxyjasmonate; tuberonic acid

MetaCyc 12-Hydroxyjasmonates; ChEBI 136810

Formed in:
- H2O + Jasmonic-Acids <=> 2 H+ + 12-Hydroxyjasmonates (rxn20923)
Consumed in:
- 3-phosphoadenylylsulfate + 12-Hydroxyjasmonates <=> Adenosine 3-5-bisphosphate + H+ + 12-Hydroxyjasmonate-Sulfates (rxn20924, EC 2.8.2.-)
- 12-Hydroxyjasmonates + UDP-GLUCOSE <=> UDP + H+ + Tuberonic acid glucoside (rxn21045, EC 2.4.1.-)